TICAM2: pathway-derived functional interactions
Reactome functional interaction network. Organism: Homo sapiens.

- TICAM2 acts on [activation] IRAK1.
- TICAM2 acts on and is acted on by [catalysis, shared input] RPS27A, UBA52, UBB, UBC.
- TICAM2 inhibits (-) [inhibition, same complex, shared input] CASP8, FADD, RIPK1, TRAF3.
- TICAM2 is acted on by [catalysis] BIRC2, BIRC3, UBE2D1, UBE2D2, UBE2D3.
- TICAM2 is functionally linked, without direction, to [activation, inhibition, same complex, shared input] TRAF6.
- TICAM2 is functionally linked, without direction, to [same complex, same reaction, shared input] OPTN, RIPK3, SARM1.
- TICAM2 is functionally linked, without direction, to [same complex, shared input] CD14, CHUK, IKBKB, IKBKE, IKBKG, IRF3, IRF7, LY96, MAP3K7, TAB1, TAB2, TAB3, TANK, TBK1, TICAM1, TLR4.
- TICAM2 is functionally linked, without direction, to [same complex] IL1B, IL1R1, IL1RAP, IRAK4.
- TICAM2 is inhibited by (-) [inhibition] PTPN11, PTPN4.